Ribonucleotide salvage
Signed pathway graph from Reactome. Organism: Homo sapiens.
Genes (2): ADA, APRT

- H2O activates or gives rise to (+) IMP; NH4+; phosphate; Guanosine; inosine; NH3
- PRPP activates or gives rise to (+) GMP; IMP; AMP; PPi
- adenosine activates or gives rise to (+) ADP; AMP; inosine; NH3
- 5'-nucleotidase cytosolic II holoenzyme activates or gives rise to (+) phosphate; Guanosine
- ATP activates or gives rise to (+) ADP; AMP
- HGPRT homotetramer activates or gives rise to (+) GMP; PPi
- adenine activates or gives rise to (+) AMP; PPi
- ADA activates or gives rise to (+) NH3
- AMP deaminase isoform E tetramer activates or gives rise to (+) NH4+
- AMP deaminase isoform L tetramer activates or gives rise to (+) NH4+
- AMP deaminase isoform M monomer activates or gives rise to (+) IMP
- APRT homodimer activates or gives rise to (+) PPi
- PNPase homotrimer activates or gives rise to (+) D-Ribose 1-phosphate
- adenosine kinase holoenzyme activates or gives rise to (+) AMP
- AMP activates or gives rise to (+) IMP; NH4+
- GMP activates or gives rise to (+) phosphate; Guanosine
- Guanosine activates or gives rise to (+) guanine; D-Ribose 1-phosphate
- phosphate activates or gives rise to (+) guanine; Purine-6-ol; D-Ribose 1-phosphate
- guanine activates or gives rise to (+) PPi; GMP
- IMP activates or gives rise to (+) inosine; phosphate
- inosine activates or gives rise to (+) Purine-6-ol; D-Ribose 1-phosphate
- Purine-6-ol activates or gives rise to (+) IMP; PPi